galactosylceramide sulfotransferase
Rhea reaction RHEA:41744

Enzyme classification: EC 2.8.2.11, galactosylceramide sulfotransferase
Equation: a 1-O-alkyl-2-acyl-3-O-(beta-D-galactosyl)-sn-glycerol + 3'-phosphoadenylyl sulfate = a 1-O-alkyl-2-acyl-3-(beta-D-3-sulfogalactosyl)-sn-glycerol + adenosine 3',5'-bisphosphate + H(+)
Left side:
- a 1-O-alkyl-2-acyl-3-O-(beta-D-galactosyl)-sn-glycerol [1-alkyl-2-acyl-3-(β-D-galactosyl)-sn-glycerol]: CHEBI:78428; formula C10H16O9R2, charge 0; SMILES *OC[C@H](CO[C@@H]1O[C@H](CO)[C@H](O)[C@H](O)[C@H]1O)OC(*)=O
- 3'-phosphoadenylyl sulfate [3'-phosphonato-5'-adenylyl sulfate(4−)]: CHEBI:58339; formula C10H11N5O13P2S, charge -4; SMILES Nc1ncnc2c1ncn2[C@@H]1O[C@H](COP(=O)([O-])OS(=O)(=O)[O-])[C@@H](OP(=O)([O-])[O-])[C@H]1O
Right side:
- a 1-O-alkyl-2-acyl-3-(beta-D-3-sulfogalactosyl)-sn-glycerol [1-alkyl-2-acyl-3-(3-O-sulfo-β-D-galactosyl)-sn-glycerol(1−)]: CHEBI:78429; formula C10H15O12SR2, charge -1; SMILES *OC[C@H](CO[C@@H]1O[C@H](CO)[C@H](O)[C@H](OS(=O)(=O)[O-])[C@H]1O)OC(*)=O
- adenosine 3',5'-bisphosphate [adenosine 3',5'-bismonophosphate(4−)]: CHEBI:58343; formula C10H11N5O10P2, charge -4; SMILES Nc1ncnc2c1ncn2[C@@H]1O[C@H](COP(=O)([O-])[O-])[C@@H](OP(=O)([O-])[O-])[C@H]1O
- H(+) [hydron]: CHEBI:15378; formula H, charge 1; SMILES [H+]
Reaction SMILES (left to right): *OC[C@H](CO[C@@H]1O[C@H](CO)[C@H](O)[C@H](O)[C@H]1O)OC(*)=O.NC1=NC=NC2=C1N=CN2[C@@H]1O[C@H](COP(=O)([O-])OS(=O)(=O)[O-])[C@@H](OP(=O)([O-])[O-])[C@H]1O>>*OC[C@H](CO[C@@H]1O[C@H](CO)[C@H](O)[C@H](OS(=O)(=O)[O-])[C@H]1O)OC(*)=O.NC1=NC=NC2=C1N=CN2[C@@H]1O[C@H](COP(=O)([O-])[O-])[C@@H](OP(=O)([O-])[O-])[C@H]1O.[H+]
Status: approved, chemically balanced.
Gene Ontology function: GO:0001733 galactosylceramide sulfotransferase activity

Enzymes curated in Swiss-Prot (3 proteins, 3 organisms):
- Homo sapiens (Human): GAL3ST1, Galactosylceramide sulfotransferase (Q99999; physiological direction left-to-right; experimental; PMID:8830034)
- Mus musculus (Mouse): Gal3st1, Galactosylceramide sulfotransferase (Q9JHE4; physiological direction left-to-right; experimental; PMID:11917099)
- Bos taurus (Bovine): GAL3ST1, Galactosylceramide sulfotransferase (A6QNK1; physiological direction left-to-right; by similarity)

Literature: PMID:8830034
